CMBL (carboxymethylenebutenolidase homolog (Pseudomonas))
Signalling relations curated in SPIKE. Organism: Homo sapiens.

- Interacts with: H2AX (IP) [PMID 20000738]